Participants:
- thromboxane A2 [thromboxane A2(1−)]: CHEBI:57445; formula C20H31O5, charge -1; SMILES CCCCC[C@H](O)/C=C/[C@H]1O[C@H]2C[C@H](O2)[C@@H]1C/C=C\CCCC(=O)[O-]
- reduced [NADPH--hemoprotein reductase]: GENERIC:11964; reactive part FMNH2 (CHEBI:57618)
- O2 [dioxygen]: CHEBI:15379; formula O2, charge 0; SMILES O=O
- 19-hydroxy-thromboxane A2 [19-hydroxythromboxane A2(1−)]: CHEBI:137988; formula C20H31O6, charge -1; SMILES CC(O)CCC[C@H](O)/C=C/[C@H]1O[C@H]2C[C@H](O2)[C@@H]1C/C=C\CCCC(=O)[O-]
- oxidized [NADPH--hemoprotein reductase]: GENERIC:11965; reactive part FMN (CHEBI:58210)
- H2O [water]: CHEBI:15377; formula H2O, charge 0; SMILES O
- H(+) [hydron]: CHEBI:15378; formula H, charge 1; SMILES [H+]
Reaction SMILES (left to right): CCCCC[C@H](O)/C=C/[C@H]1O[C@H]2C[C@H](O2)[C@@H]1C/C=C\CCCC(=O)[O-].CC1=C(C)C=C2C(=C1)NC1=C(NC(=O)NC1=O)N2C[C@H](O)[C@H](O)[C@H](O)COP(=O)([O-])[O-].O=O>>CC(O)CCC[C@H](O)/C=C/[C@H]1O[C@H]2C[C@H](O2)[C@@H]1C/C=C\CCCC(=O)[O-].CC1=C(C)C=C2C(=C1)/N=C1/C(=O)[N-]C(=O)N=C1N2C[C@H](O)[C@H](O)[C@H](O)COP(=O)([O-])[O-].[H]O[H].[H+]
Status: approved, chemically balanced.

Literature: PMID:15789615

These participants make up RHEA:53936: thromboxane A2 + reduced [NADPH--hemoprotein reductase] + O2 = 19-hydroxy-thromboxane A2 + oxidized [NADPH--hemoprotein reductase] + H2O + H(+)
